EC 5.3.99.2: Prostaglandin-D synthase (BRENDA) (part 5 of 6)
Reaction: (5Z,13E,15S)-9alpha,11alpha-epidioxy-15-hydroxyprosta-5,13-dienoate = (5Z,13E,15S)-9alpha,15-dihydroxy-11-oxoprosta-5,13-dienoate

Protein in Rattus norvegicus: studied in [Shimizu 1982, Christ-Hazelhof 1982, Shimizu 1979, Toh 1996, Hayaishi 1993, Hayaishi 1998, Ujihara 1988, Islam 1991, Islam 1990, Takahata 1993, Gerashchenko 1998, Matsumura 1991, Tanaka 1997, Meyer 1995, Urade 1995, Kanaoka 1997, Urade 1989, Steinhoff 1980, Beuckmann 1999, Samy 2000, Nagasaka 2004, Muraki 2004, Kengni 2007, Ragolia 2007, Liu 2008b]; studied in [Ragolia 2008, Gao 2009]; Ptgds (P22057) [Beuckmann 1996]; Hpgds (O35543) [Jowsey 2001, Pinzar 2000]; diabetic Goto-Kakizaki [Ragolia 2004]; isoform lipocalin-type prostaglandin D synthase [Liu 2008a]
Natural substrates and products in Rattus norvegicus: the enzyme belongs to the lipocalin family, a group of secretory proteins involved in the transport of small lipophilic ligands [Toh 1996, Urade 1995]; may be involved in both the maintenance and maturation of the CNS [Toh 1996]; key enzyme in sleep regulation [Hayaishi 1993, Takahata 1993, Matsumura 1991]; the enzyme activity in rat brain exhibits a circadian fluctuation in parallel with the sleep/wake cycle [Hayaishi 1993]; the lipocalin-type prostaglandin D synthetase is responsible for the biosynthesis of prostaglandin D2 in the central nervous system and the genital organs and is secreted into the cerebrospinal fluid and the seminal plasma as beta-trace that has retinoid binding activity. It is likely that the enzyme is a bifunctional protein that acts as both retinoid transporter and prostaglandin D2-producing enzyme [Tanaka 1997]; glutathione-dependent enzyme is predicted to function somehow in immune and allergic responses [Urade 1995]; the hematopoietic prostaglandin D synthase is the key enzyme for production of the D and J series of prostanoids in the immune system and mast cells [Kanaoka 1997]; (5Z,13E)-(15S)-9alpha,11alpha-epidioxy-15-hydroxyprosta-5,13-dienoate -> (5Z,13E)-(15S)-9alpha,15-dihydroxy-11-oxoprosta-5,13-dienoate [Jowsey 2001, Beuckmann 1999]; 1-bromo-2,4-dinitrobenzene + glutathione -> ? [Jowsey 2001]; 1-chloro-2,4-dinitrobenzene + glutathione -> ? [Jowsey 2001]; 1-fluoro-2,4-dinitrobenzene + glutathione -> ? [Jowsey 2001]; 1-iodo-2,4-dinitrobenzene + glutathione -> ? [Jowsey 2001]; allyl isothiocyanate + glutathione -> ? [Jowsey 2001]; benzyl isothiocyanate + glutathione -> ? [Jowsey 2001]; cumene hydroperoxide + 2 GSH -> cumene hydroxide + GSSG + H2O [Jowsey 2001]; (5Z,13E)-(15S)-9alpha,11alpha-epidioxy-15-hydroxyprosta-5,13-dienoate + glutathione -> (5Z,13E)-(15S)-9alpha,15-dihydroxy-11-oxoprosta-5,13-dienoate + glutathione [Samy 2000]; (5Z,13E)-(15S)-9alpha,11alpha-epidioxy-15-hydroxyprosta-5,13-dienoate + 2 GSH -> (5Z,13E)-(15S)-9alpha,15-dihydroxy-11-oxoprosta-5,13-dienoate + GSSG + 2 H+ [Pinzar 2000]; it is proposed that in wild-type vascular smooth muscle cells the enzyme retards cell cycle progression and migration, precluding hyperplasia of the tunica media, and that diabetic cells appear resistant to inhibitory effects of L-PGDS, which may help explain the increased atherosclerosis observed in diabetes [Ragolia 2004]; increased secretion of prostaglandin D synthase by interleukin-1beta is completely inhibited by prostaglandin E2 [Muraki 2004]
Natural substrates and products in Rattus norvegicus: lipocalin-type prostaglandin synthase-D can stimulate glucose transport approximately 2fold as well as enhance insulin-stimulated glucose transport due to stimulation of insulin-responsive glucose transporter GLUT4 translocation to the plasma membrane. In response to lipocalin-type prostaglandin synthase-D, there is an increase in GLUT1 expression and an increase in hexokinase III expression [Ragolia 2008]; Prostaglandin H2 -> Prostaglandin D2 [Gao 2009]
Substrates and products in Rattus norvegicus: Prostaglandin H2 -> Prostaglandin D2 [Shimizu 1982, Christ-Hazelhof 1982, Shimizu 1979]; prostaglandin G2 -> 15-hydroperoxyprostaglandin D2 [Shimizu 1979]; the enzyme binds all-trans-retinoic acid or 9-cis-retinoic acid and all-trans-retinal or 13-cis-retinal,but not all-trans-retinol [Tanaka 1997]; (5Z,13E)-(15S)-9alpha,11alpha-epidioxy-15-hydroxyprosta-5,13-dienoate -> (5Z,13E)-(15S)-9alpha,15-dihydroxy-11-oxoprosta-5,13-dienoate [Pinzar 2000]; glutathione + 1-chloro-2,4-dinitrobenzene -> ? [Pinzar 2000]
Cofactors in Rattus norvegicus: glutathione [Jowsey 2001, Pinzar 2000]
Activators (+) in Rattus norvegicus: glutathione (not required) [Shimizu 1982, Shimizu 1979]; glutathione (required) [Christ-Hazelhof 1982, Ujihara 1988, Steinhoff 1980]; glutathione (optimal concentration: 0.1-1 mM) [Christ-Hazelhof 1982]; glutathione (the spleen-type PGD synthase is a kind of glutathione S-transferase and therefore requires glutathione for activity) [Hayaishi 1998, Ujihara 1988]; glutathione (required for activity of spleen enzyme, not required for brain enzyme) [Hayaishi 1998, Ujihara 1988, Islam 1991]; glutathione (Km: 0.2 mM) [Ujihara 1988]; glutathione (the spleen enzyme is a sigma-class glutathione transferase) [Meyer 1995]; glutathione (the glutathione-requiring enzyme is a member of the glutathione S-transferase family) [Urade 1995]; glutathione (glutathione-independent enzyme is detected in: brain, spinal cord, epididymis) [Urade 1995]; glutathione (glutathione-requiring enzyme is detected in: spleen, thymus, bone marrow, digestive tract, mast cells, histiocytes, dendritic cells, Kupffer cells, Langerhans cells) [Urade 1995]; glutathione (the hematopoietic prostaglandin D synthase is a glutathione S-transferase) [Kanaoka 1997]
Inhibitors (-) in Rattus norvegicus: iodoacetamide [Shimizu 1982, Shimizu 1979]; NEM [Shimizu 1982, Shimizu 1979]; PCMB [Shimizu 1982]; 15-Hydroperoxyarachidonic acid [Christ-Hazelhof 1982]; p-hydroxymercuribenzoate [Christ-Hazelhof 1982]; PCMB (reversible) [Shimizu 1979]; Se4+ [Hayaishi 1993, Hayaishi 1998]; Se2+ (organic selenocompounds have no effect, hexavalent selenium compound is ineffective. The inhibition requires the preincubation of the metal with sulfhydryl compounds such as dithiothreitol, reversal of inhibition by excess amount of dithiothreitol. The rat spleen enzyme is much less inhibited than the rat brain enzyme) [Islam 1991]; Se4+ (organic selenocompounds have no effect, hexavalent selenium compound is ineffective. The inhibition requires the preincubation of the metal with sulfhydryl compounds such as dithiothreitol, reversal of inhibition by excess amount of dithiothreitol. The rat spleen enzyme is much less inhibited than the rat brain enzyme) [Islam 1991]; Na2SeO3 (systemic administration of the inhibitor has sleep-reducing potency) [Takahata 1993, Matsumura 1991]; Se4+ (SeCl4; systemic administration of the inhibitor has sleep-reducing potency) [Takahata 1993, Matsumura 1991]; all-trans-retinoic acid [Tanaka 1997]; 3,3',5'-triiodo-L-thyronine (0.0093 mM, 50% inhibition) [Beuckmann 1999]; 3,3',5-triiodo-L-thyronine (0.011 mM, 50% inhibition) [Beuckmann 1999]; bilirubin (0.0068 mM, 50% inhibition) [Beuckmann 1999]; Biliverdin (0.0053 mM, 50% inhibition) [Beuckmann 1999]; L-thyroxine (0.0039 mM, 50% inhibition, noncompetitve inhibition) [Beuckmann 1999]; EDJ300520 [Gao 2009]
Ki in Rattus norvegicus: 0.023 mM for L-thyroxine [Beuckmann 1999]
KM in Rattus norvegicus: 0.008 mM for prostaglandin H2 [Shimizu 1982, Shimizu 1979]; 0.005 mM for prostaglandin H2 [Tanaka 1997]; 0.2 mM for (5Z,13E)-(15S)-9alpha,11alpha-epidioxy-15-hydroxyprosta-5,13-dienoate [Jowsey 2001]; 0.3 mM for glutathione [Jowsey 2001]; 0.3 mM for glutathione (glutathione S-transferase activity) [Jowsey 2001]; 5 mM for 1-chloro-2,4-dinitrobenzene [Jowsey 2001]; 0.1 mM for glutathione [Pinzar 2000]; 0.5 mM for (5Z,13E)-(15S)-9alpha,11alpha-epidioxy-15-hydroxyprosta-5,13-dienoate [Pinzar 2000]; 0.5 mM for glutathione (conjugation of glutathione to 1-chloro-2,4-dinitrobenzene) [Pinzar 2000]; 3 mM for 1-chloro-2,4-dinitrobenzene (conjugation of glutathione to 1-chloro-2,4-dinitrobenzene) [Pinzar 2000]
kcat in Rattus norvegicus: 2 s-1 for glutathione (conjugation of glutathione to 1-chloro-2,4-dinitrobenzene) [Pinzar 2000]; 5 s-1 for 1-chloro-2,4-dinitrobenzene (conjugation of glutathione to 1-chloro-2,4-dinitrobenzene) [Pinzar 2000]; 15 s-1 for glutathione [Pinzar 2000]; 21.7 s-1 for (5Z,13E)-(15S)-9alpha,11alpha-epidioxy-15-hydroxyprosta-5,13-dienoate [Pinzar 2000]
Specific activity in Rattus norvegicus: 1.68 µmol/min/mg [Shimizu 1982]; 1.7 µmol/min/mg [Shimizu 1979]; 30 µmol/min/mg [Pinzar 2000]
Expression in Rattus norvegicus: down-regulated (oral pretreatment with the inhibitor EDJ300520 prevents the lipopolysaccharide-induced PGD2 increase in plasma and lungs) [Gao 2009]; up-regulated (the synthesis of PGD2 is increased in plasma and lungs in response to systemic lipopolysaccharide injection) [Gao 2009]
Localisation in Rattus norvegicus: cytosol [Shimizu 1982]; microsome [Shimizu 1979]; endoplasmic reticulum (rough surface) [Toh 1996, Samy 2000]; nuclear envelope (of oligodendrocytes) [Toh 1996]; dendrite (glutathione-requiring enzyme) [Urade 1995]; mitochondrion (enzyme from basophilc leukemia cell line RBL-1) [Steinhoff 1980]; soluble (enzyme from mast cells) [Steinhoff 1980]; nuclear membrane (outer) [Samy 2000]; Golgi apparatus [Nagasaka 2004]; nuclear envelope [Nagasaka 2004]; rough endoplasmic reticulum [Nagasaka 2004]; vesicle [Nagasaka 2004]
Source tissue in Rattus norvegicus: brain [Shimizu 1982, Shimizu 1979, Hayaishi 1993, Islam 1991, Tanaka 1997, Urade 1989, Nagasaka 2004]; spleen [Christ-Hazelhof 1982, Ujihara 1988, Meyer 1995]; brain (cellular localization of the enzyme changes postnatally. The enzyme is distributed in most neurons of the brain of 1-2 week old rats, whereas it is localized in the oligodendrocytes of adult animals) [Toh 1996]; brain (prostaglandin-H2 D-isomerase is produced in the membrane system surrounding the brain and is secreted into the cerebrospinal fluid to become beta-trace) [Hayaishi 1998]; liver [Ujihara 1988]; testis [Ujihara 1988]; central nervous system [Islam 1990]; retina (pigment epithelium) [Gerashchenko 1998, Beuckmann 1996]; retina (the enzyme is synthesized within the epithelial cells of the iris and the ciliary body and is then secreted into the aqueous and vitreous humors, where it accumulates as an active enzyme) [Gerashchenko 1998]; retina (interphotoreceptor matrix) [Beuckmann 1996]; retina (the enzyme is predominantly expressed in retinal pigment epithelium and actively accumulates in interphotoreceptor matrix) [Beuckmann 1996]; alimentary canal (glutathione-requiring enzyme) [Urade 1995]; bone marrow (glutathione-requiring enzyme) [Urade 1995]; brain (glutathione-independent enzyme) [Urade 1995]; cochlea (glutathione-independent enzyme) [Urade 1995]; epididymis (glutathione-independent enzyme) [Urade 1995]; histiocyte (glutathione-requiring enzyme) [Urade 1995]; Kupffer cell (glutathione-requiring enzyme) [Urade 1995]; Langerhans cell (glutathione-requiring enzyme) [Urade 1995]; mast cell (glutathione-requiring enzyme) [Urade 1995, Steinhoff 1980]; retina (glutathione-independent enzyme) [Urade 1995]; spinal cord (glutathione-independent enzyme) [Urade 1995]; spleen (glutathione-requiring enzyme) [Urade 1995]; thymus (glutathione-requiring enzyme) [Urade 1995]; RBL-1 cell (glutathione-requiring enzyme) [Steinhoff 1980]; vascular smooth muscle cell [Ragolia 2004, Ragolia 2007]; arachnoid barrier layer [Nagasaka 2004]; arachnoid trabecula [Nagasaka 2004]; pericyte (secretes the enzyme) [Nagasaka 2004]; perivascular cell (secretes the enzyme) [Nagasaka 2004]; pia mater [Nagasaka 2004]; leptomeninx (cultivated rat leptomeningeal cells) [Muraki 2004]; endometrial stromal cell (enzyme is found in luminal and glandular epithelial cells and in stroma during late pregnancy) [Kengni 2007]; epithelium (enzyme is found in luminal and glandular epithelial cells and in stroma during late pregnancy) [Kengni 2007]
Source tissue in Rattus norvegicus: uterine endometrium (of cyclic, pregnant, and pseudopregnant rats. Expression of prostaglandin D synthase or prostacyclin synthase are not influenced by the estrous cycle. Prostaglandion D synthase expression is high during early and maximal at the end of pregnancy. During pseudopregnancy, enzyme is increased in time-dependent manner and maximal at day 5) [Kengni 2007]; L-6 myoblast cell [Ragolia 2008]
Post-translational modification in Rattus norvegicus: glycoprotein [Beuckmann 1996]; glycoprotein (N-glycosylated at two positions: Asn51 and Asn78) [Urade 1995]
Variants in Rattus norvegicus: C156L (loss of prostaglandin D synthase activity, retention of glutathione S-transferase activity) [Pinzar 2000]; C156Y (loss of prostaglandin D synthase activity, retention of glutathione S-transferase activity) [Pinzar 2000]; K112E (retention of prostaglandin D synthase and glutathione S-transferase activity) [Pinzar 2000]; K198E (retention of prostaglandin D synthase and glutathione S-transferase activity) [Pinzar 2000]; L199F (retention of prostaglandin D synthase and glutathione S-transferase activity) [Pinzar 2000]; R14E (complete loss of prostaglandin D synthase activity and glutathione S-transferase activity) [Pinzar 2000]; R14K (complete loss of prostaglandin D synthase activity and glutathione S-transferase activity) [Pinzar 2000]; W104I (complete loss of prostaglandin D synthase activity and glutathione S-transferase activity) [Pinzar 2000]; Y152F (retention of prostaglandin D synthase and glutathione S-transferase activity) [Pinzar 2000]; Y8F (complete loss of prostaglandin D synthase activity and glutathione S-transferase activity) [Pinzar 2000]; A106S (creation of a new protein kinase C phosphorylation site, significant inhibition of the ability of enzyme to induce apoptosis and significant decrease in catalytic activity) [Ragolia 2007]; C65A (mutation of active site, significant inhibition of the ability of enzyme to induce apoptosis and significant decrease in catalytic activity) [Ragolia 2007]; D51A (creation of new glycosylation site 1, significant inhibition of the ability of enzyme to induce apoptosis and significant decrease in catalytic activity) [Ragolia 2007]; D78A (creation of new glycosylation site 2, no significant changes in enzyme activity or ability to induce apoptosis) [Ragolia 2007]; C186A (mutant is properly folded with well-defined tertiary structures) [Liu 2008a]; C65A (mutant is properly folded with well-defined tertiary structures) [Liu 2008a]; C65A/C89A/C186A (mutant is properly folded with well-defined tertiary structures) [Liu 2008a]; C89A/C186A (mutant is properly folded with well-defined tertiary structures) [Liu 2008a]; C186A (no significant change in conformation. Decrease in stability and in dissociation constants for 8-anilino-1-naphthalenesulfonic acid and retinoic acid. Urea-induced unfolding at 2.875 mol/l compared with 5.75 mol/l for wild-type) [Liu 2008b]; C65A (no significant change in conformation. Urea-induced unfolding at 5.125 mol/l compared with 5.75 mol/l for wild-type) [Liu 2008b]
Variants in Rattus norvegicus: C89A/C186A (no significant change in conformation. Decrease in stability and in dissociation constants for 8-anilino-1-naphthalenesulfonic acid. Urea-induced unfolding at 2.625 mol/l compared with 5.75 mol/l for wild-type) [Liu 2008b]
Subunits in Rattus norvegicus: x * 26000, SDS-PAGE [Shimizu 1982]; monomer (1 * 80000, SDS-PAGE) [Shimizu 1979]; x * 20749 or 21232, calculation from nucleotide sequence [Urade 1989]; x * 23000, SDS-PAGE [Jowsey 2001]; x * 23298, deduced from nucleotide sequence [Jowsey 2001]; x * 19000, SDS-PAGE [Liu 2008a]
Molecular weight in Rattus norvegicus: 26000 Da (x * 26000, SDS-PAGE) [Shimizu 1982]; 80000-85000 Da [Shimizu 1982]; 34000 Da (gel filtration) [Christ-Hazelhof 1982]; 80000 Da (1 * 80000, SDS-PAGE) [Shimizu 1979]; 85000 Da (gel filtration) [Shimizu 1979]; 20749 Da (x * 20749 or 21232, calculation from nucleotide sequence) [Urade 1989]; 23000 Da (x * 23000, SDS-PAGE) [Jowsey 2001]; 23298 Da (x * 23298, deduced from nucleotide sequence) [Jowsey 2001]; 19000 Da (x * 19000, SDS-PAGE) [Liu 2008a]
pH optimum in Rattus norvegicus: 8 [Shimizu 1982, Shimizu 1979]; 7-8 [Christ-Hazelhof 1982]
pH stability in Rattus norvegicus: 5 (4°C, 24 h, 40% loss of activity) [Shimizu 1982]; 6 (4°C, 24 h, 5% loss of activity) [Shimizu 1982]; 7 (4°C, 24 h, 40% loss of activity) [Shimizu 1982]; 8 (4°C, 24 h, 60% loss of activity) [Shimizu 1982]
Thermal stability in Rattus norvegicus: 57.4 °C (melting temperature, mutant C89A/C186A) [Liu 2008b]; 59.6 °C (melting temperature, mutant C186A) [Liu 2008b]; 69.3 °C (melting temperature, wild-type) [Liu 2008b]; 69.4 °C (melting temperature, mutant C65A) [Liu 2008b]
Stability in Rattus norvegicus: glutathione prevents inactivation [Christ-Hazelhof 1982]; thiol compounds, including glutathione stabilize [Shimizu 1979]
Storage in Rattus norvegicus: 4°C, 24 h, 50% loss of activity [Shimizu 1982]; -80°C, stable for at least 1 month [Shimizu 1979]; 22°C, stable for one month [Liu 2008a]; 4°C, stable up to 7 weeks [Liu 2008a]
Crystal structure in Rattus norvegicus: recombinant enzyme [Kanaoka 1997]
Cloning in Rattus norvegicus: expression of cDNA in Escherichia coli [Jowsey 2001]; expression in Escherichia coli [Beuckmann 1999, Liu 2008a]
Purification in Rattus norvegicus: recombinant enzyme [Tanaka 1997]; recombinant PGDS [Jowsey 2001]; recombinant PGDS-glutathione transferase fusion protein [Beuckmann 1999]; optimized expression protocol for recombinant enzyme in Escherichia coli and purification protocol yielding large amounts of isotopically labeled enzyme [Liu 2008a]
Application in Rattus norvegicus: analysis (particle concentration fluorescence immunoassay for prostaglandin D synthase is suitable for determining the content of prostaglandin D synthetase in various regions of the rat CNS. The method allows to assay a large number of samples with reasonable sensitivity) [Islam 1990]; synthesis (optimized expression protocol for recombinant enzyme in Escherichia coli and purification protocol yielding large amounts of isotopically labeled enzyme) [Liu 2008a]; medicine (prostaglandin D2 produced by hematopoietic prostaglandin D synthase contributes to lipopolysaccharide-induced fever) [Gao 2009]
Names used in Rattus norvegicus: glutathione-dependent prostaglandin D2 synthase [Jowsey 2001]; lipocalin-type prostaglandin d synthase [Beuckmann 1999]; PGD-S [Samy 2000]; PGD2 synthetase [Samy 2000]; PGH2 D-isomerase [Samy 2000]; prostaglandin D2 synthetase [Samy 2000]; Hematopoietic prostaglandin D synthase (i.e. PGDS) [Pinzar 2000]; lipocalin-type prostaglandin D2 synthase [Ragolia 2004]; Prostaglandin D2 synthase [Ragolia 2004]; L-PGDS [Nagasaka 2004]; lipocaline-type prostaglandin D synthase [Nagasaka 2004]; H-PGDS [Gao 2009]; Hematopoietic prostaglandin D synthase [Gao 2009]

Protein in Gallus gallus: studied in [Vesin 1995, Urade 1995]; HPGDS (O73888) [Thomson 1998]; PTGDS (Q8QFM7) (homologue of lipocalin-type prostaglandin synthase, weak enzymic activity) [Fujimori 2006]
Natural substrates and products in Gallus gallus: (5Z,13E)-(15S)-9alpha,11alpha-epidioxy-15-hydroxyprosta-5,13-dienoate -> (5Z,13E)-(15S)-9alpha,15-dihydroxy-11-oxoprosta-5,13-dienoate [Thomson 1998]
Substrates and products in Gallus gallus: 1-bromo-2,4-dinitrobenzene + glutathione -> ? (conjugation of glutathione) [Thomson 1998]; 1-chloro-2,4-dinitrobenzene + glutathione -> ? (conjugation of glutathione) [Thomson 1998]; 1-fluoro-2,4-dinitrobenzene + glutathione -> ? (conjugation of glutathione) [Thomson 1998]; 1-iodo-2,4-dinitrobenzene + glutathione -> ? (conjugation of glutathione) [Thomson 1998]; 4-hydroxynon-2-enal + glutathione -> ? (conjugation of glutathione) [Thomson 1998]; 4-nitrobenzyl chloride + glutathione -> ? (conjugation of glutathione) [Thomson 1998]; 7-chloro-4-nitrobenz-2-oxa-1,3-diazole + glutathione -> ? (conjugation of glutathione) [Thomson 1998]; allyl isothiocyanate + glutathione -> ? (conjugation of glutathione) [Thomson 1998]; benzyl isothiocyanate + glutathione -> ? (conjugation of glutathione) [Thomson 1998]; cumene hydroperoxide -> cumene hydroxide [Thomson 1998]; (5Z,13E)-(15S)-9alpha,11alpha-epidioxy-15-hydroxyprosta-5,13-dienoate -> (5Z,13E)-(15S)-9alpha,15-dihydroxy-11-oxoprosta-5,13-dienoate [Fujimori 2006]
Cofactors in Gallus gallus: glutathione [Thomson 1998]
Activators (+) in Gallus gallus: glutathione (brain enzyme is glutathione-independent) [Vesin 1995]
Inhibitors (-) in Gallus gallus: Cibacron blue (0.00003 mM, 50% inhibition) [Thomson 1998]; haematin (0.00008 mM, 50% inhibition) [Thomson 1998]; Tributyltin acetate (0.00009 mM, 50% inhibition) [Thomson 1998]; tributyltin bromide (0.00003 mM, 50% inhibition) [Thomson 1998]; Tributyltin chloride (0.00001 mM, 50% inhibition) [Thomson 1998]
Specific activity in Gallus gallus: 11.7 µmol/min/mg (pH 8.0, 25°C) [Fujimori 2006]
Source tissue in Gallus gallus: spinal ganglion (the glutathione-independent PGD synthase is accumulated) [Vesin 1995]; spinal ganglion [Urade 1995]
Subunits in Gallus gallus: x * 22732, deduced from nucleotide sequence [Thomson 1998]
Molecular weight in Gallus gallus: 22732 Da (x * 22732, deduced from nucleotide sequence) [Thomson 1998]
Cloning in Gallus gallus: expression of cDNA in Escherichia coli [Thomson 1998]
Purification in Gallus gallus: recombinant PGDS [Thomson 1998]
Names used in Gallus gallus: glutathione dependent prostaglandine D2 synthase (i.e. PGDS) [Thomson 1998]

Protein in Danio rerio: Q8QGV4 (homologue of lipocalin-type prostaglandin synthase, no enzymic activity) [Fujimori 2006]; studied in [Jörgensen 2010]
Specific activity in Danio rerio: 14.9 µmol/min/mg (chimeric protein construct carrying the mouse amino-terminal portion from D25 to L84, and zebrafish carboxyl-terminal portion from K79 to A184) [Fujimori 2006]
Source tissue in Danio rerio: brain [Jörgensen 2010]; gonad [Jörgensen 2010]; gut [Jörgensen 2010]; kidney [Jörgensen 2010]; liver [Jörgensen 2010]
Variants in Danio rerio: G59C (C59 is an essential residue for enzyme activity in mammals. Mutant G59C does not show enzymic activity) [Fujimori 2006]; chimeric protein construct carrying the mouse amino-terminal portion from D25 to L84, and zebrafish carboxyl-terminal portion from K79 to A184, shows weak enzymic activity [Fujimori 2006]
Subunits in Danio rerio: x * 28600, calculated [Fujimori 2006]
Molecular weight in Danio rerio: 28600 Da (x * 28600, calculated) [Fujimori 2006]
Names used in Danio rerio: lipocalin-type Pgds [Jörgensen 2010]; lipocalin-type prostaglandin D2 synthase [Jörgensen 2010]; PGDS [Jörgensen 2010]; prostaglandin synthase [Jörgensen 2010]; Prostaglandin-D synthase [Jörgensen 2010]

Protein in Nilaparvata lugens: gsts2 (J9Q529) (strain Izumo) [Yamamoto 2017]
Natural substrates and products in Nilaparvata lugens: Prostaglandin H2 -> Prostaglandin D2 [Yamamoto 2017]
Substrates and products in Nilaparvata lugens: 1-chloro-2,4-dinitrobenzene + GSH -> ? [Yamamoto 2017]; the enzyme is inactive toward 1,2-epoxy-3-(4-nitrophenoxy)-propane, 4-nitrophenethyl bromide, 4-nitrobenzyl chloride, 4-hydroxynonenal, ethacrynic acid, and 4-nitrophenyl acetate [Yamamoto 2017]
Activators (+) in Nilaparvata lugens: glutathione transferase [Yamamoto 2017]
KM in Nilaparvata lugens: 0.32 mM for GSH (at pH 8.0, temperature not specified in the publication) [Yamamoto 2017]
kcat/KM in Nilaparvata lugens: 1.7 mM-1 s-1 for GSH (at pH 8.0, temperature not specified in the publication) [Yamamoto 2017]
Subunits in Nilaparvata lugens: homodimer (2 * 23000, SDS-PAGE) [Yamamoto 2017]
pH optimum in Nilaparvata lugens: 8 [Yamamoto 2017]
Crystal structure in Nilaparvata lugens: in complex with glutathione, sitting drop vapor diffusion method, using 0.1 M Tris-HCl, pH 8.0, 28% (w/v) PEG4000 [Yamamoto 2017]
Cloning in Nilaparvata lugens: expressed in Escherichia coli Rosetta (DE3) pLysS cells [Yamamoto 2017]
Purification in Nilaparvata lugens: DEAE-Sepharose column chromatography and Superdex 200 gel filtration [Yamamoto 2017]
Names used in Nilaparvata lugens: PGDS [Yamamoto 2017]; Prostaglandin D synthase [Yamamoto 2017]

References:
[Shimizu 1982] Shimizu, T.; Yamamoto, S.; Hayaishi, O. Purification of PGH-PDG isomerase from rat brain (1982), Methods Enzymol., 86, 73-77.
[Christ-Hazelhof 1982] Christ-Hazelhof, E.; Nugteren, D.H. Isolation of PGH-PGS isomerase from rat spleen (1982), Methods Enzymol., 86, 77-84.
[Shimizu 1979] Shimizu, T.; Yamamoto, S.; Hayaishi, O. Purification and properties of prostaglandin D synthetase from rat brain (1979), J. Biol. Chem., 254, 5222-5228.
[Toh 1996] Toh, H.; Kubodera, H.; Nakajima, N.; Sekiya, T.; Eguchi, N.; Tanaka, T.; Urade, Y.; Hayaishi, O. Glutathione-independent prostaglandin D synthase as a lead molecule for designing new functional proteins (1996), Protein Eng., 9, 1067-1082.
[Hayaishi 1993] Hayaishi, O.; Matsumura, H.; Urade, Y. Prostaglandin D synthase is the key enzyme in the promotion of physiological sleep (1993), J. Lipid Mediat. Cell Signal., 6, 429-431.
[Hayaishi 1998] Hayaishi, O. Prostaglandin D synthase, beta-trace and sleep (1998), Recent Adv. Prostaglandin Thromboxane Leukotriene Res., 1998, 347-350.
[Ujihara 1988] Ujihara, M.; Tsuchida, S.; Satoh, K.; Sato, K.; Urade, Y. Biochemical and immunological demonstration of prostaglandin D2, E2, and F2alpha formation from prostaglandin H2 by various rat glutathione S-transferase isoenzymes (1988), Arch. Biochem. Biophys., 264, 428-437.
[Islam 1991] Islam, F.; Watanabe, Y.; Morii, H.; Hayaishi, O. Inhibition of rat brain prostaglandin D synthase by inorganic selenocompounds (1991), Arch. Biochem. Biophys., 289, 161-166.
[Islam 1990] Islam, F.; Urade, Y.; Watanabe, Y.; Hayaishi, O. A particle concentration fluorescence immunoassay for prostaglandin D synthase in the rat central nervous system (1990), Arch. Biochem. Biophys., 277, 290-295.
[Takahata 1993] Takahata, R.; Matsumura, H.; Kantha, S.S.; Kubo, E.; Kawase, K.; Sakai, T.; Hayaishi, O. Intravenous administration of inorganic selenium compounds, inhibitors of prostaglandin D synthase, inhibits sleep in freely moving rats (1993), Brain Res., 623, 65-71.
[Gerashchenko 1998] Gerashchenko, D.Y.; Beuckmann, C.T.; Marcheselli, V.L.; Gordon, W.C.; Kanaoka, Y.; Eguchi, N.; Urade, Y.; Hayaishi, O.; Bazan, N.G. Localization of lipocalin-type prostaglandin D synthase (beta-trace) in iris ciliary body, and eye fluids (1998), Invest. Ophthalmol. Vis. Sci., 39, 198-203.
[Vesin 1995] Vesin, M.F.; Droz, B. Immunodetection of prostaglandin D synthase conditions of localization in a defined subclass of primary sensory neurons (1995), J. Histochem. Cytochem., 43, 681-687.
[Beuckmann 1996] Beuckmann, C.T.; Gordon, W.C.; Kanaoka, Y.; Eguchi, N.; Marcheselli, V.L.; Gerashchenko, D.Y.; Urade, Y.; Hayaishi, O.; Bazan, N.G. Lipocalin-type prostaglandin D synthase (beta-trace) is located in pigment epithelial cells of rat retina and accumulates within interophotoreceptor matrix (1996), J. Neurosci., 16, 6119-6124.
[Matsumura 1991] Matsumura, H.; Takahata, R.; Hayaishi, O. Inhibition of sleep in rats by inorganic selenium compounds, inhibitors of prostaglandin D synthase (1991), Proc. Natl. Acad. Sci. USA, 88, 9046-9050.
[Tanaka 1997] Tanaka, T.; Urade, Y.; Kimura, H.; Eguchi, N.; Nishikawa, A.; Hayaishi, O. Lipocalin-type prostaglandin D synthase (beta-trace) is a newly recognized type of retinoid transporter (1997), J. Biol. Chem., 272, 15789-15795.
[Meyer 1995] Meyer, D.J.; Thomas, M. Characterization of rat spleen prostaglandin H D-isomerase as a sigma-class GSH transferase (1995), Biochem. J., 311, 739-742.
[Urade 1995] Urade, Y.; Watanabe, K.; Hayaishi, O. Prostaglandin D, E, and F synthases (1995), J. Lipid Mediat. Cell Signal., 12, 257-273.
[Kanaoka 1997] Kanaoka, Y.; Ago, H.; Inagaki, E.; Nanayama, T.; Miyano, M.; Kikuno, R.; Eguchi, N.; Toh, H.; Urade, Y.; Hayaishi, O. Cloning and crystal structure of hematopoietic prostaglandin D synthase (1997), Cell, 90, 1085-1095.
[Urade 1989] Urade, Y.; Nagata, A.; Suzuki, Y.; Fujii, Y.; Hayaishi, O. Primary structure of rat brain prostaglandin D synthetase deduced from cDNA sequence (1989), J. Biol. Chem., 264, 1041-1045.
[Steinhoff 1980] Steinhoff, M.M.; Lee, L.H.; Jakschik, B.A. Enzymatic formation of prostaglandin D2 by rat basophilic leukemia cells and normal rat mast cells (1980), Biochim. Biophys. Acta, 618, 28-34.
[Thomson 1998] Thomson, A.M.; Meyer, D.J.; Hayes, J.D. Sequence, catalytic properties and expression of chicken glutathione-dependent prostaglandin D2 synthase, a novel class sigma glutathione S-transferase (1998), Biochem. J., 333, 317-325.
[Jowsey 2001] Jowsey, I.R.; Thomson, A.M.; Flanagan, J.U.; Murdock, P.R.; Moore, G.B.T.; Meyer, D.J.; Murphy, G.J.; Smith, S.A.; Hayes, J.D. Mammalian class Sigma glutathione S-transferases: catalytic properties and tissue-specific expression of human and rat GSH-dependent prostaglandin D2 synthases (2001), Biochem. J., 359, 507-516.
[Beuckmann 1999] Beuckmann, C.T.; Aoyagi, M.; Okazaki, I.; Hiroike, T.; Toh, H.; Hayaishi, O.; Urade, Y. Binding of biliverdin, bilirubin, and thyroid hormones to lipocalin-type prostaglandin D synthase (1999), Biochemistry, 38, 8006-8013.
[Samy 2000] Samy, E.T.; Li, J.C.H.; Grima, J.; Lee, W.M.; Silvestrini, B.; Cheng, C.Y. Sertoli cell prostaglandin D2 synthetase is a multifunctional molecule: its expression and regulation (2000), Endocrinology, 141, 710-721.
[Pinzar 2000] Pinzar, E.; Miyano, M.; Kanaoka, Y.; Urade, Y.; Hayaishi, O. Structural basis of hematopoietic prostaglandin D synthase activity elucidated by site-directed mutagenesis (2000), J. Biol. Chem., 275, 31239-31244.
[Ragolia 2004] Ragolia, L.; Palaia, T.; Koutrouby, T.B.; Maesaka, J.K. Inhibition of cell cycle progression and migration of vascular smooth muscle cells by prostaglandin D2 synthase: resistance in diabetic Goto-Kakizaki rats (2004), Am. J. Physiol., 287, C1273-1281.
[Nagasaka 2004] Nagasaka, T.; Hiraide, M.; Sugimoto, T.; Shindo, K.; Shiozawa, Z.; Yokota, S. Localization of lipocaline-type prostaglandin D synthase in rat brain: immunoelectron microscopic study (2004), Histochem. Cell Biol., 121, 483-491.
[Muraki 2004] Muraki, T.; Fujimori, K.; Ishizaka, M.; Ohe, Y.; Urade, Y.; Okajima, F.; Ishikawa, K. Effects of interleukin-1beta and prostaglandin E2 on prostaglandin D synthase production in cultivated rat leptomeningeal cells (2004), J. Cereb. Blood Flow Metab., 24, 409-418.
[Fujimori 2006] Fujimori, K.; Inui, T.; Uodome, N.; Kadoyama, K.; Aritake, K.; Urade, Y. Zebrafish and chicken lipocalin-type prostaglandin D synthase homologues: Conservation of mammalian gene structure and binding ability for lipophilic molecules, and difference in expression profile and enzyme activity (2006), Gene, 375, 14-25.
[Kengni 2007] Kengni, J.H.; St-Louis, I.; Parent, S.; Leblanc, V.; Shooner, C.; Asselin, E. Regulation of prostaglandin D synthase and prostacyclin synthase in the endometrium of cyclic, pregnant, and pseudopregnant rats and their regulation by sex steroids (2007), J. Endocrinol., 195, 301-311.
[Ragolia 2007] Ragolia, L.; Hall, C.E.; Palaia, T. Post-translational modification regulates prostaglandin D2 synthase apoptotic activity: characterization by site-directed mutagenesis (2007), Prostaglandins Other Lipid Mediat., 83, 25-32.
[Liu 2008a] Liu, J.; Lin, K.; Guo, C.; Gao, H.; Yao, Y.; Lin, D. Expression and purification of cysteine mutation isoforms of rat lipocalin-type prostaglandin D synthase for nuclear magnetic resonance study (2008), Acta Biochim. Biophys. Sin., 40, 489-496.
[Liu 2008b] Liu, J.; Guo, C.; Yao, Y.; Lin, D. Effects of removing a conserved disulfide bond on the biological characteristics of rat lipocalin-type prostaglandin D synthase (2008), Biochimie, 90, 1637-1646.
[Ragolia 2008] Ragolia, L.; Hall, C.E.; Palaia, T. Lipocalin-type prostaglandin D(2) synthase stimulates glucose transport via enhanced GLUT4 translocation (2008), Prostaglandins Other Lipid Mediat., 87, 34-41.
[Jörgensen 2010] Jörgensen, A.; Nielsen, J.E.; Nielsen, B.F.; Morthorst, J.E.; Bjerregaard, P.; Leffers, H. Expression of prostaglandin synthases (pgds and pges) during zebrafish gonadal differentiation (2010), Comp. Biochem. Physiol. A, 157, 102-108.
[Gao 2009] Gao, W.; Schmidtko, A.; Wobst, I.; Lu, R.; Angioni, C.; Geisslinger, G. Prostaglandin D2 produced by hematopoietic prostaglandin D synthase contributes to LPS-induced fever (2009), J. Physiol. Pharmacol., 60(2), 145-150.
[Yamamoto 2017] Yamamoto, K.; Higashiura, A.; Suzuki, M.; Aritake, K.; Urade, Y.; Nakagawa, A. Molecular structure of a prostaglandin D synthase requiring glutathione from the brown planthopper, Nilaparvata lugens (2017), Biochem. Biophys. Res. Commun., 492, 166-171 .